Organism: Homo sapiens

Ligands in cell-cell communication lists:
Glycerol: listed by MetaLinksDB; metabolite binding; score 545
PTK7 (Inactive tyrosine-protein kinase 7): listed by ConnectomeDB2025; PMID 37354459
Sulfate: listed by MetaLinksDB; metabolite binding; score 545

Receptor: ADGRD1
Protein name: Adhesion G protein-coupled receptor D1